Organism: Homo sapiens

Regulation collected from pathway and interaction resources:
XCL1 (Lymphotactin) activates [this gene product] [CellCall, CellChatDB, CellPhoneDB, CellTalkDB, DLRP, Fantom5, Guide2Pharma, HINT, HPMR, HPRD, ICELLNET, InnateDB, KEGG, Kirouac2010, Ramilowski2015, SIGNOR, Wang, connectomeDB2020, iTALK, scConnect; PMID 11446740, 9632725, 19556286, 25497737, 22633458, 10699158, 10518929]
XCL2 (Cytokine SCM-1 beta) activates [this gene product] [CellCall, CellChatDB, CellPhoneDB, CellTalkDB, DLRP, Fantom5, Guide2Pharma, HPRD, ICELLNET, Kirouac2010, Ramilowski2015, Wang, connectomeDB2020, iTALK, scConnect; PMID 11446740, 9632725, 10699158, 19556286, 25497737, 22633458]
CXCL2 (C-X-C motif chemokine 2) activates [this gene product] [CellCall, CellTalkDB, Fantom5, HPMR, Ramilowski2015, Wang, connectomeDB2020, iTALK; PMID 10518929, 10679309]
CXCL1 (Growth-regulated alpha protein) activates [this gene product] [Ramilowski2015, Wang; PMID 10518929]
CXCL3 (C-X-C motif chemokine 3) activates [this gene product] [Ramilowski2015, Wang; PMID 10518929]
Signalling regulators without a cited paper, each activates [this gene product]: CCL1, CCL11, CCL13, CCL14, CCL15, CCL16, CCL17, CCL18, CCL19, CCL2, CCL20, CCL21, CCL22, CCL23, CCL24, CCL25, CCL26, CCL27, CCL28, CCL3, CCL3L1, CCL4, CCL4L1, CCL5, CCL7, CCL8, CX3CL1, CXCL10, CXCL11, CXCL12, CXCL13, CXCL14, CXCL16, CXCL5, CXCL6, CXCL8, CXCL9, GRK1, GRK2, GRK3, GRK4, GRK5, GRK6, GRK7, PF4, PF4V1, PPBP [Wang]
E2F4 (Transcription factor E2F4) regulates transcription of [this gene product] [HTRIdb; PMID 17531812]

Intercellular roles and location: cell surface, extracellular, intracellular, plasma membrane, plasma membrane transmembrane, receptor, transmembrane

Target: XCR1
Identifier: P46094
Protein name: Chemokine XC receptor 1